Protein lipoylation via endogenous pathway in Salmonella enteritidis PT4 (strain P125109)

Class: Protein modification

Sub-pathway: protein N(6)-(lipoyl)lysine from octanoyl-[acyl-carrier-protein]
Step 2 of 2: Lipoyl synthase, gene lipA (SEN0602), UniProt B5QVN4, EC 2.8.1.8
  [[Fe-S] cluster scaffold protein carrying a second [4Fe-4S](2+) cluster] + N(6)-octanoyl-L-lysyl-[protein] + 2 oxidized [2Fe-2S]-[ferredoxin] + 2 S-adenosyl-L-methionine + 4 H(+) = [[Fe-S] cluster scaffold protein] + N(6)-[(R)-dihydrolipoyl]-L-lysyl-[protein] + 4 Fe(3+) + 2 hydrogen sulfide + 2 5'-deoxyadenosine + 2 L-methionine + 2 reduced [2Fe-2S]-[ferredoxin] [RHEA:16585]
  Cofactors: [4Fe-4S] cluster
  Location: Cytoplasm
  Evidence for the pathway: by sequence model
